EC 1.1.1.315: 11-cis-retinol dehydrogenase (BRENDA) (part 2 of 2)
Reaction: 11-cis-retinol-[retinal-binding-protein] + NAD+ = 11-cis-retinal-[retinol-binding-protein] + NADH + H+

Post-translational modification:
- proteolytic modification (N-terminal 18 amino acids of sequence have the characteristics of a classigal signal sequence); Bos taurus [Simon 1995]

Variants:
- deletion of the two hydrophobic domains dissociates RDH10 from the membrane and abolishes its activity (mutants DELTA223, DELTA293329 and the double mutant lacking both of these regions); Homo sapiens [Takahashi 2009]
- introduction of a glycosylation site in mutant 11-cis RDH GM71-73 at positions 71-73, residues NIS. Construction of a mutant protein, 11-cis RDH-HA, with a C-terminal extension of 12 amino acid residues consisting of the hemagglutinin antigenic epitope and a glycosylation site. Results suggest that residues 289-310 of 11-cis RDH are a transmembrane domain and that amino acid residues 311-318 are located in the cytosol; Bos taurus [Simon 1999]
- A294P (naturally occuring mutation, 52% of wild-type activity in cell-reporter assay, active in vitro); Homo sapiens [Liden 2001]
- D128N (naturally occuring mutation, less than 1% of wild-type activity in cell-reporter assay); Homo sapiens [Liden 2001]
- D169A (mutant enzyme completely loses enzymatic activity); Homo sapiens [Takahashi 2009]
- D169N (mutant enzyme completely loses enzymatic activity); Homo sapiens [Takahashi 2009]
- DELTA289-318 (results show that the N-terminal hydrophobic domain is a membrane-anchoring domain); Bos taurus [Simon 1999]
- G238W (natural mutation identiied in patient with fundus albipunctatus, about 10% residual activity); Homo sapiens [Yamamoto 1999]
- G238W (naturally occuring mutation, 4% of wild-type activity in cell-reporter assay, no activity in vitro); Homo sapiens [Liden 2001]
- G35S (naturally occuring mutation, 1.7% of wild-type activity in cell-reporter assay); Homo sapiens [Liden 2001]
- G43A/G47A/G49A (mutant enzyme completely loses enzymatic activity); Homo sapiens [Takahashi 2009]
- K214A (mutant enzyme completely loses enzymatic activity); Homo sapiens [Takahashi 2009]
- K214R (mutant enzyme completely loses enzymatic activity); Homo sapiens [Takahashi 2009]
- L105I (naturally occuring mutation, 1% of wild-type activity in cell-reporter assay); Homo sapiens [Liden 2001]
- L310EV (naturally occuring mutation, 4% of wild-type activity in cell-reporter assay, no activity in vitro); Homo sapiens [Liden 2001]
- R157W (naturally occuring mutation, less than 1% of wild-type activity in cell-reporter assay); Homo sapiens [Liden 2001]
- R280H (naturally occuring mutation, 4% of wild-type activity in cell-reporter assay, no activity in vitro); Homo sapiens [Liden 2001]
- S197A (mutation does not abolish activity); Homo sapiens [Takahashi 2009]
- S197C (mutant enzyme completely loses enzymatic activity); Homo sapiens [Takahashi 2009]
- S197G (mutation does not abolish activity); Homo sapiens [Takahashi 2009]
- S197T (mutant enzyme completely loses enzymatic activity); Homo sapiens [Takahashi 2009]
- S197V (mutant enzyme completely loses enzymatic activity); Homo sapiens [Takahashi 2009]
- S73F (natural mutation identiied in patient with fundus albipunctatus, about 20% residual activity); Homo sapiens [Yamamoto 1999]
- S73F (naturally occuring mutation, 4% of wild-type activity in cell-reporter assay, no activity in vitro); Homo sapiens [Liden 2001]
- V212 (naturally occuring mutation with 4bp deletion, frame shift mutant with premature stop codon at position 246); Homo sapiens [Liden 2001]
- V264G (naturally occuring mutation, 4% of wild-type activity in cell-reporter assay); Homo sapiens [Liden 2001]
- Y210A (mutant enzyme completely loses enzymatic activity); Homo sapiens [Takahashi 2009]
- Y210F (mutant enzyme completely loses enzymatic activity); Homo sapiens [Takahashi 2009]

Subunits:
- RDH10 physically interacts with RPE65 and with cellular retinaldehyde-binding protein CRALBP; Bos taurus [Farjo 2009]
- enzyme associates with p63, an abundant membrane protein in retinal pigment epithelium; Bos taurus [Simon 1995]
- enzyme copurifies with retinal G protein coupled receptor from microsomes; Bos taurus [Chen 2001]
- x * 32000, SDS-PAGE; Bos taurus [Simon 1995, Chen 2001]
- x * 38087, calculated from sequence; Homo sapiens [Wu 2002]
- x * 39600, SDS-PAGE and calculated; Homo sapiens [Belyaeva 2008]
- dimer (2 * 32000, SDS-PAGE); Homo sapiens [Liden 2001]

Molecular weight:
- 32000 Da (2 * 32000, SDS-PAGE); Homo sapiens [Liden 2001]
- 32000 Da (x * 32000, SDS-PAGE); Bos taurus [Simon 1995, Chen 2001]
- 38087 Da (x * 38087, calculated from sequence); Homo sapiens [Wu 2002]
- 38090 Da (calculated from sequence); Homo sapiens [Wu 2002]
- 39600 Da (x * 39600, SDS-PAGE and calculated); Homo sapiens [Belyaeva 2008]
- 60000 Da (chemical cross-linking); Homo sapiens [Liden 2001]

pI:
- 7.4 (calculated from sequence); Homo sapiens [Wu 2002]

Storage:
- -20°C, some loss of activity after repeated freeze-thawing cycles; Homo sapiens [Belyaeva 2008]

Crystal structure:
- alignment of Streptomyces hydrogenans 20beta-hydroxysteroid dehydrogenase with rat retinol dehydrogenase and cow 11-cis retinol dehydrogenase. Lysine64 of the rat enzyme is important in stabilizing binding of 2'-phosphate on NADP+ in two ways: lysine's positively charged side chain has a coulombic attraction to the 2'-phosphate and partially compensates for the negative charge of aspartic acid-38. Cow 11-cis retinol dehydrogenase has threonine61 at the position homologous to lysine64. Threonine61 does not have a stabilizing coulombic interaction with NADP+, nor can threonine61 counteract the repulsive interaction between NADP+ and aspartic acid37 in 11-cis retinol dehydrogenase; Bos taurus [Tsigelny 1996]
- modeling of the amino acid sequence of human RDH5 into the known three-dimensional structure of 17-hydroxysteroid dehydrogenase, Protein Data Bank code 1bhs; Homo sapiens [Liden 2001]

Cloning:
- expressed in CHO cells; Mus musculus [Chai 1997, Su 1998]
- expressed in COS1 cells; Homo sapiens [Farjo 2009]
- expression in CHO cells; Homo sapiens [Wang 1999]
- expression in CHO-K1 cells; Homo sapiens [Wang 1999]
- expression in Cos-1 cells; Homo sapiens, Bos taurus [Takahashi 2009, Farjo 2009, Simon 1995, Liden 2001, Yamamoto 1999]
- expression in HEK-293 cell; Homo sapiens [Huang 2001]
- expression in Hi-5 insect cells; Homo sapiens [Wu 2003]
- expression in Sf9 cell; Homo sapiens, Mus musculus [Belyaeva 2008, Sahu 2015]
- RDH10 is expressed in COS cells; Homo sapiens [Wu 2002]
- RDH10 is expressed the enzyme in insect Sf9 cells using the Baculovirus expression system. Purification of RDH10-His6 from Sf9 cells using nickel affinity chromatography produces an inactive enzyme. Therefore, microsomal preparations of RDH10 are used for its kinetic characterization; Homo sapiens [Belyaeva 2008]

Purification:
- enzyme copurifies with retinal G protein coupled receptor from microsomes; Bos taurus [Chen 2001]
- purification of His-tagged enzyme using nickel affinity chromatography results in an inactive enzyme; Homo sapiens [Belyaeva 2008]

Application:
- medicine (evaluation of patients with hereditary retinal diseases featuring subretinal spots, i.e. retinitis punctata albescens and fundus albipunctatus, and patients with typical dominant or recessive retinitis pigmentosa for mutations in RDH5. Mutations are found only in two unrelated patients, both with fundus albipunctatus. Mutations segregate with disease in the respective families. Recombinant mutant 11-cis retinol dehydrogenases have reduced activity compared with recombinant enzyme with wild-type sequence); Homo sapiens [Yamamoto 1999]
- medicine (examination of two unrelated families, each family with two affected members with typical fundus albipunctatus. RDH5 mutations were found in the affected siblings in both families. The proband in one has a homozygotic Gly238Trp missense mutation (GGG to TGG) involving exon 4 and in the other carries compound heterozygotic changes Arg280His (CGC to CAC) and Ala294Pro (GCC to CCC) in exon 5. The disease phenotype is only manifested in family members with two abnormal RDH5 alleles consistent with autosomal recessive inheritance in both pedigrees); Homo sapiens [Gonzalez-Fernandez 1999]
- medicine (mutations in gene RDH5 are associated with fundus albipunctatus, an autosomal recessive eye disease. Characterization of 11 mutants shows that all RDH5 mutants show decreased protein stability and subcellular mislocalization and, in most cases, loss of enzymatic activity in vitro and in vivo. The mutated enzymes, in a transdominant-negative manner, influence the in vivo enzymatic properties of functional variants of the enzyme. Under certain conditions, nonfunctional alleles act in a dominant-negative way on functional but relatively unstable mutated alleles. In heterozygous individuals carrying one wild-type allele, the disease is recessive, probably due to the stability of the wild-type enzyme); Homo sapiens [Liden 2001]

Names used:
- 11-cis RD; Bos taurus [Mata 1998]
- 11-cis-RDH; Homo sapiens, Mus musculus [Farjo 2009, Xue 2017]
- 11-cis-retinol dehydrogenase; Homo sapiens [Wang 1999, Farjo 2009]
- 11-cis-Ro-DH; Homo sapiens [Huang 2001]
- atRDH; Homo sapiens, Mus musculus, Bos taurus [Wu 2002]
- cis-retinol/3alpha-hydroxysterol short-chain dehydrogenase (multifunctional enzyme); Mus musculus [Chai 1997, Su 1998]
- CRAD; Mus musculus [Chai 1997]
- CRAD2; Mus musculus [Su 1998]
- cRDH; Bos taurus [Chen 2001]
- RDH10; Homo sapiens, Mus musculus, Bos taurus [Belyaeva 2008, Takahashi 2009, Picozzi 2003, Wu 2002, Farjo 2009, Sahu 2015]
- RDH5; Homo sapiens, Mus musculus [Wang 1999, Liden 2001, Parker 2010]
- retinol dehydrogenase 10; Homo sapiens [Belyaeva 2008, Takahashi 2009, Picozzi 2003]

References:
[Mata 1998] Mata, N.L.; Tsin, A.T.C. Distribution of 11-cis LRAT, 11-cis RD and 11-cis REH in bovine retinal pigment epithelium membranes (1998), Biochim. Biophys. Acta, 1394, 16-22.
[Belyaeva 2008] Belyaeva, O.V.; Johnson, M.P.; Kedishvili, N.Y. Kinetic analysis of human enzyme RDH10 defines the characteristics of a physiologically relevant retinol dehydrogenase (2008), J. Biol. Chem., 283, 20299-20308.
[Wang 1999] Wang, J.; Chai, X.; Eriksson, U.; Napoli, J.L. Activity of human 11-cis-retinol dehydrogenase (Rdh5) with steroids and retinoids and expression of its mRNA in extra-ocular human tissue. (1999), Biochem. J., 338, 23-27.
[Takahashi 2009] Takahashi, Y.; Moiseyev, G.; Farjo, K.; Ma, J.X. Characterization of key residues and membrane association domains in retinol dehydrogenase 10 (2009), Biochem. J., 419, 113-122.
[Picozzi 2003] Picozzi, P.; Marozzi, A.; Fornasari, D.; Benfante, R.; Barisani, D.; Meneveri, R.; Ginelli, E. Genomic organization and transcription of the human retinol dehydrogenase 10 (RDH10) gene (2003), FEBS Lett., 554, 59-66.
[Wu 2002] Wu, B.X.; Chen, Y.; Chen, Y.; Fan, J.; Rohrer, B.; Crouch, R.K.; Ma, J.X. Cloning and characterization of a novel all-trans retinol short-chain dehydrogenase/reductase from the RPE (2002), Invest. Ophthalmol. Vis. Sci., 43, 3365-3372.
[Farjo 2009] Farjo, K.M.; Moiseyev, G.; Takahashi, Y.; Crouch, R.K.; Ma, J.X. RDH10 has 11-cis-retinol dehydrogenase activity and interacts with visual cycle proteins. (2009), Invest. Ophthalmol. Vis. Sci., 50, 5089-5097.
[Chai 1997] Chai, X.; Zhai, Y.; Napoli, J.L. cDNA cloning and characterization of a cis-retinol/3alpha-hydroxysterol short-chain dehydrogenase (1997), J. Biol. Chem., 272, 33125-33131.
[Su 1998] Su, J.; Chai, X.; Kahn, B.; Napoli, J.L. cDNA cloning, tissue distribution, and substrate characteristics of a cis-Retinol/3alpha-hydroxysterol short-chain dehydrogenase isozyme. (1998), J. Biol. Chem., 273, 17910-17916.
[Tsigelny 1996] Tsigelny, I.; Baker, M.E. Structures important in NAD(P)(H) specificity for mammalian retinol and 11-cis-retinol dehydrogenases (1996), Biochem. Biophys. Res. Commun., 226, 118-127.
[Simon 1995] Simon, A.; Hellman, U.; Wernstedt, C.; Eriksson, U. The retinal pigment epithelial-specific 11-cis retinol dehydrogenase belongs to the family of short chain alcohol dehydrogenases (1995), J. Biol. Chem., 270, 1107-1112.
[Chen 2001] Chen, P.; Lee, T.D.; Fong, H.K. Interaction of 11-cis-retinol dehydrogenase with the chromophore of retinal G protein-coupled receptor opsin (2001), J. Biol. Chem., 276, 21098-21104.
[Liden 2001] Liden, M.; Romert, A.; Tryggvason, K.; Persson, B.; Eriksson, U. Biochemical defects in 11-cis-retinol dehydrogenase mutants associated with fundus albipunctatus (2001), J. Biol. Chem., 276, 49251-49257.
[Wu 2003] Wu, Z.; Yang, Y.; Shaw, N.; Bhattacharya, S.; Yan, L.; West, K.; Roth, K.; Noy, N.; Qin, J.; Crabb, J.W. Mapping the ligand binding pocket in the cellular retinaldehyde binding protein (2003), J. Biol. Chem., 278, 12390-12396.
[Simon 1999] Simon, A.; Romert, A.; Gustafson, A.; McCaffery, J.; Eriksson, U. Intracellular localization and membrane topology of 11-cis retinol dehydrogenase in the retinal pigment epithelium suggest a compartmentalized synthesis of 11-cis retinaldehyde (1999), J. Cell Sci., 112, 549-558.
[Huang 2001] Huang, X.F.; Luu-The, V. Modulation of the androgenic response by recombinant human 11-cis retinol dehydrogenase (2001), J. Steroid Biochem. Mol. Biol., 77, 129-133.
[Gonzalez-Fernandez 1999] Gonzalez-Fernandez, F.; Kurz, D.; Bao, Y.; Newman, S.; Conway, B.; Young, J.; Han, D.; Khani, S. 11-cis Retinol dehydrogenase mutations as a major cause of the congenital night-blindness disorder known as fundus albipunctatus (1999), Mol. Vis., 5, XI-XII.
[Yamamoto 1999] Yamamoto, H.; Simon, A.; Eriksson, U.; Harris, E.; Berson, E.L.; Dryja, T.P. Mutations in the gene encoding 11-cis retinol dehydrogenase cause delayed dark adaptation and fundus albipunctatus (1999), Nat. Genet., 22, 188-191.
[Parker 2010] Parker, R.O.; Crouch, R.K. Retinol dehydrogenases (RDHs) in the visual cycle (2010), Exp. Eye Res., 91, 788-792.
[Sahu 2015] Sahu, B.; Sun, W.; Perusek, L.; Parmar, V.; Le, Y.Z.; Griswold, M.D.; Palczewski, K.; Maeda, A. Conditional ablation of retinol dehydrogenase 10 in the retinal pigmented epithelium causes delayed dark adaption in mice (2015), J. Biol. Chem., 290, 27239-27247.
[Xue 2017] Xue, Y.; Sato, S.; Razafsky, D.; Sahu, B.; Shen, S.Q.; Potter, C.; Sandell, L.L.; Corbo, J.C.; Palczewski, K.; Maeda, A.; Hodzic, D.; Kefalov, V.J. The role of retinol dehydrogenase 10 in the cone visual cycle (2017), Sci. Rep., 7, 2390 .